5'-AMP-activated protein kinase (AMPK)
Organism: Homo sapiens
Source: TCDB, family

Members (9):
1. AKT1, CAMK2G, CAV2, DAPK1, ERN1, PINK1, PRKAA2, PRKCB, SIK1